soluble epoxide hydrolase
EC 3.3.2.10
Class: Hydrolases > Acting on ether bonds > Ether hydrolases
Systematic name: epoxide hydrolase
Also called: epoxide hydrase (ambiguous); epoxide hydratase (ambiguous); arene-oxide hydratase (ambiguous); aryl epoxide hydrase (ambiguous); trans-stilbene oxide hydrolase; sEH; cytosolic epoxide hydrolase

Reaction:
* an epoxide + H2O = a glycol

Reactions in KEGG:
* Epoxide + H2O <=> Glycol (R02822)
* Ethylene oxide + H2O <=> Ethylene glycol (R05842)
* 14,15-EET + H2O <=> 14,15-DHET (R07108)
* 11,12-EET + H2O <=> 11,12-DHET (R07109)
* 8,9-EET + H2O <=> 8,9-DHET (R07110)
* 5,6-EET + H2O <=> 5,6-DHET (R07111)

Substrates:
* epoxide; H2O

Products:
* glycol

Pathways:
* Arachidonic acid metabolism (map00590)
* Chloroalkane and chloroalkene degradation (map00625)
* Metabolic pathways (map01100)
* Microbial metabolism in diverse environments (map01120)

Comment:
* Catalyses the hydrolysis of trans-substituted epoxides, such as trans-stilbene oxide, as well as various aliphatic epoxides derived from fatty-acid metabolism [7]. It is involved in the metabolism of arachidonic epoxides (epoxyicosatrienoic acids; EETs) and linoleic acid epoxides. The EETs, which are endogenous chemical mediators, act at the vascular, renal and cardiac levels to regulate blood pressure [4,5]. The enzyme from mammals is a bifunctional enzyme: the C-terminal domain exhibits epoxide-hydrolase activity and the N-terminal domain has the activity of EC 3.1.3.76, lipid-phosphate phosphatase [1,2]. Like EC 3.3.2.9, microsomal epoxide hydrolase, it is probable that the reaction involves the formation of an hydroxyalkyl---enzyme intermediate [4,6]. The enzyme can also use leukotriene A4, the substrate of EC 3.3.2.6, leukotriene-A4 hydrolase, but it forms 5,6-dihydroxy-7,9,11,14-icosatetraenoic acid rather than leukotriene B4 as the product [9,10]. In vertebrates, five epoxide-hydrolase enzymes have been identified to date: EC 3.3.2.6 (leukotriene-A4 hydrolase), EC 3.3.2.7 (hepoxilin-epoxide hydrolase), EC 3.3.2.9 (microsomal epoxide hydrolase), EC 3.3.2.10 (soluble epoxide hydrolase) and EC 3.3.2.11 (cholesterol 5,6-oxide hydrolase) [7].

Orthologs:
* epoxide hydrolase 3 (EPHX3, K22368): human EPHX3
* soluble epoxide hydrolase / lipid-phosphate phosphatase (EPHX2, K08726): human EPHX2

History:
* EC 3.3.2.10 created 2006 (EC 3.3.2.3 created 1978, part incorporated 2006)

References:
* Newman JW et al. The soluble epoxide hydrolase encoded by EPXH2 is a bifunctional enzyme with novel lipid phosphate phosphatase activity. Proc Natl Acad Sci U S A 100:1558-63 (2003) PMID:12574510
* Cronin A et al. The N-terminal domain of mammalian soluble epoxide hydrolase is a phosphatase. Proc Natl Acad Sci U S A 100:1552-7 (2003) PMID:12574508
* Oesch F. Mammalian epoxide hydrases: inducible enzymes catalysing the inactivation of carcinogenic and cytotoxic metabolites derived from aromatic and olefinic compounds. Xenobiotica 3:305-40 (1973) PMID:4584115
* Morisseau C and Hammock BD. Epoxide hydrolases: mechanisms, inhibitor designs, and biological roles. Annu Rev Pharmacol Toxicol 45:311-33 (2005) PMID:15822179
* Yu Z et al. Soluble epoxide hydrolase regulates hydrolysis of vasoactive epoxyeicosatrienoic acids. Circ Res 87:992-8 (2000) PMID:11090543
* Lacourciere GM and Armstrong RN. The catalytic mechanism of microsomal epoxide hydrolase involves an ester intermediate. J Am Chem Soc 115:10466-10456 (1993)
* Fretland AJ and Omiecinski CJ. Epoxide hydrolases: biochemistry and molecular biology. Chem Biol Interact 129:41-59 (2000) PMID:11154734
* Zeldin DC et al. Metabolism of epoxyeicosatrienoic acids by cytosolic epoxide hydrolase: substrate structural determinants of asymmetric catalysis. Arch Biochem Biophys 316:443-51 (1995) PMID:7840649
* Haeggstrom J et al. Leukotriene A4. Enzymatic conversion into 5,6-dihydroxy-7,9,11,14-eicosatetraenoic acid by mouse liver cytosolic epoxide hydrolase. J Biol Chem 261:6332-7 (1986) PMID:3009453
* Newman JW et al. Epoxide hydrolases: their roles and interactions with lipid metabolism. Prog Lipid Res 44:1-51 (2005) PMID:15748653
